A compound

Properties:
* Formula: C43H58N4O13
* Exact mass: 838.4000
* Mol weight: 838.94

Name of this compound: 2'-N-Hydroxyrifampicin
KEGG compound C21143
Also called: 2'-N-Hydroxy-4-oxorifampicin

Cross-references:
* PubChem: 313046623
